MNXR138761: RE2128

Reaction: formaldehyde + tryptamine = H(+) + 2,3,4,9-tetrahydro-1H-pyrido[3,4-b]indole + H2O
Mass and charge balanced.
Compounds:
- formaldehyde (MNXM1364673; chebi:16842), CH2O, charge 0, SMILES [H]C([H])=O
- tryptamine (MNXM806; chebi:57887), C10H13N2, charge 1, SMILES [NH3+]CCC1=CNC2=CC=CC=C12
- H(+) (MNXM1; mnx:PROTON), H, charge 1, SMILES [H+]
- 2,3,4,9-tetrahydro-1H-pyrido[3,4-b]indole (MNXM468573; chebi:92568), C11H12N2, charge 0, SMILES C1=CC=C2C(=C1)NC1=C2CCNC1
- H2O (WATER; mnx:WATER), H2O, charge 0, SMILES [H]O[H]

The same reaction in each source database:
- BiGG RE2128C (RE2128): H2O H2O + 1,2,3,4-tetrahydro-beta-carboline = Formaldehyde + Tryptamine cytosol
- VMH RE2128C: formaldehyde + Tryptamine => Water + 1,2,3,4-tetrahydro-beta-carboline
